A human network variation map (an asterisk marks a variant)

Members
  TNF-JNK signaling pathway (N00446): TNF -> TNFRSF1A -> (RIPK1+TRADD+TRAF2/5) -> (TAK1+TAB1/2) -> MKK4/7 -> JNK -> AP1
  HTLV-1 Tax to TNF-JNK signaling pathway (N00503): TAX -> (MAPK8,MAPK9,MAPK10) -> JUN => MMP7
  TNF-NFKB signaling pathway (N00151): TNF -> TNFRSF1A -> (RIPK1+TRADD+TRAF2/5) -> (TAB1/2/3+TAK1) -> IKK -> NFKBIA -> NFKB
  Metals to NFKB signaling pathway (N01411): Metals -> ROS -| PTP -| SRC -> ABL -> PKD -> IKK -> NFKBIA -> NFKB
  KSHV vFLIP to TNF-NFKB signaling pathway (N00174): vFLIP -> TRAF2 -> IKK -> NFKBIA -> NFKB
  KSHV K15 to TNF-NFKB signaling pathway (N00173): K15 -> TRAF2 -> TAK1 -> IKK -> NFKBIA -> NFKB
  Metals to NFKB signaling pathway (N01410): Metals -> ROS -> IKK -> NFKBIA -> NFKB
  KSHV vFLIP to NFKB signaling pathway (N00171): vFLIP -> IKK -> NFKBIA -> NFKB
  HTLV-1 Tax to NFKB signaling pathway (N00504): TAX -> IKK -> NFKBIA -> NFKB
  CD40-NFKB signaling pathway (N00505): CD40LG -> CD40 -> (TRAF2+TRAF3) -> NIK -> IKKA -> (NFKB2+RELB)
  HTLV-1 Tax to CD40-NFKB signaling pathway (N00506): TAX == IKBKG -> IKKA -> (NFKB2+RELB)

The map described above: TNF signaling (cancer)
KEGG network variation map nt06223, Homo sapiens
Category: Disease view; Cancer signaling
